Curated chemical-gene interactions, Comparative Toxicogenomics Database
Organism: Rattus norvegicus

The compound results in decreased activity of protein:
- Cat (PMID 16411567)

Compound: hexabromobenzene (MeSH C017363)
